A KEGG ortholog group

Functional classification
KEGG Orthology (KO) > Brite Hierarchies > Protein families: genetic information processing > Membrane trafficking
Membrane trafficking > Endosome - Lysosome transport > Others > Others

This ortholog is transmembrane protein 9B.
KEGG ortholog K26237
Symbol: TMEM9B

Genes in model organisms
Homo sapiens (human): TMEM9B
Mus musculus (house mouse): Tmem9b
Rattus norvegicus (rat): Tmem9b
Danio rerio (zebrafish): tmem9b

Cross-references
TC: 8.A.123.1

References
Dodeller F et al. The lysosomal transmembrane protein 9B regulates the activity of inflammatory signaling pathways. J Biol Chem 283:21487-94 (2008) doi:10.1074/jbc.M801908200
Kveine M et al. Characterization of the novel human transmembrane protein 9 (TMEM9) that localizes to lysosomes and late endosomes. Biochem Biophys Res Commun 297:912-7 (2002) doi:10.1016/s0006-291x(02)02228-3
